MNXR112980: glutathione amide:NAD+ oxidoreductase

Reaction: NADH + H(+) + glutathione amide disulfide = 2 glutathione amide + NAD(+)
Mass and charge balanced.
Compounds:
- NADH (MNXM10; chebi:57945), C21H27N7O14P2, charge -2, SMILES NC(=O)C1=CN([C@@H]2O[C@H](COP(=O)([O-])OP(=O)([O-])OC[C@H]3O[C@@H](N4C=NC5=C4N=CN=C5N)[C@H](O)[C@@H]3O)[C@@H](O)[C@H]2O)C=CC1
- H(+) (MNXM1; mnx:PROTON), H, charge 1, SMILES [H+]
- glutathione amide disulfide (MNXM2526; chebi:59896), C20H34N8O10S2, charge 0, SMILES NC(=O)CNC(=O)[C@H](CSSC[C@H](NC(=O)CC[C@H]([NH3+])C(=O)[O-])C(=O)NCC(N)=O)NC(=O)CC[C@H]([NH3+])C(=O)[O-]
- glutathione amide (MNXM2376; chebi:59895), C10H18N4O5S, charge 0, SMILES NC(=O)CNC(=O)[C@H](CS)NC(=O)CC[C@H]([NH3+])C(=O)[O-]
- NAD(+) (MNXM8; chebi:57540), C21H26N7O14P2, charge -1, SMILES NC(=O)C1=CC=C[N+]([C@@H]2O[C@H](COP(=O)([O-])OP(=O)([O-])OC[C@H]3O[C@@H](N4C=NC5=C4N=CN=C5N)[C@H](O)[C@@H]3O)[C@@H](O)[C@H]2O)=C1
EC numbers: 1.8.1.16 (glutathione amide reductase)

The same reaction in each source database:
- KEGG R09561 (glutathione amide:NAD+ oxidoreductase): 2 Glutathione amide + NAD+ <=> Glutathione amide disulfide + NADH + H+
- MetaCyc RXN-6702: 2 glutathione amide + NAD+ <= glutathione amide disulfide + NADH + H+
- Rhea 27433: 2 glutathione amide + NAD(+) = glutathione amide disulfide + NADH + H(+)
- ModelSEED rxn16405 (glutathione amide:NAD+ oxidoreductase; GAR; R09561; glutathione amide reductase): NAD + 2 Glutathione amide = NADH + H+ + Glutathione amide disulfide
